Reaction: apo-[malonate decarboxylase ACP] + 2'-(5''-triphospho-alpha-D-ribosyl)-3'-dephospho-CoA = holo-[malonate decarboxylase ACP] + diphosphate
Not balanced or not checked.
Compounds:
- apo-[malonate decarboxylase ACP] (MNXM1089940; rheaG:10160)
- 2'-(5''-triphospho-alpha-D-ribosyl)-3'-dephospho-CoA (MNXM733374; chebi:61378), C26H40N7O26P5S, charge -6, SMILES CC(C)(COP(=O)([O-])OP(=O)([O-])OC[C@H]1O[C@@H](N2C=NC3=C2N=CN=C3N)[C@H](O[C@H]2O[C@H](COP(=O)([O-])OP(=O)([O-])OP(=O)([O-])[O-])[C@@H](O)[C@H]2O)[C@@H]1O)[C@@H](O)C(=O)NCCC(=O)NCCS
- holo-[malonate decarboxylase ACP] (MNXM1089941; rheaG:10161)
- diphosphate (MNXM11; chebi:33019), HO7P2, charge -3, SMILES [H]OP(=O)([O-])OP(=O)([O-])[O-]

The same reaction in each source database:
- Rhea: apo-[malonate decarboxylase ACP] + 2'-(5''-triphospho-alpha-D-ribosyl)-3'-dephospho-CoA = holo-[malonate decarboxylase ACP] + diphosphate

Names: malonate decarboxylase holo-[acyl-carrier protein] synthase
EC numbers: 2.7.7.66 (malonate decarboxylase holo-[acyl-carrier protein] synthase)
Source identifiers: Rhea 42644
MetaNetX MNXR168198
